A drug

Properties
  Formula: C30H30N2O7
  Exact mass: 530.2053
  Mol weight: 530.57

Efficacy
  Antidiabetic, Antidyslipidemia, Peroxisome proliferator-activated receptor (PPAR) agonist

Targets
  NR1C1 (PPARA)
  NR1C3 (PPARG)

Pathways of the targets
  PPAR signaling pathway (hsa03320)
  AMPK signaling pathway (hsa04152)

Class
  Antidiabetic agent
  DG01685  Insulin sensitizer
  DG01795  PPAR gamma agonist
  DG01732  Non-thiazolidinedione type PPAR agonist

This drug is Peliglitazar (USAN).
KEGG drug D05397

Classification
  Drug groups > Antidiabetic agent > DG01685  Insulin sensitizer > DG01795  PPAR gamma agonist > DG01732  Non-thiazolidinedione type PPAR agonist
  Target-based classification of drugs > Nuclear receptors > Thyroid hormone like receptors > Peroxisome proliferator-activated receptor (PPAR) > NR1C1 (PPARA)
  Target-based classification of drugs > Nuclear receptors > Thyroid hormone like receptors > Peroxisome proliferator-activated receptor (PPAR) > NR1C3 (PPARG)

Comment
  Treatment of Type II diabetes mellitus, mixed dyslipidemia, atherosclerosis, and metabolic syndrome

Cross-references
  CAS: 331744-64-0
  PubChem: 47207073
  LigandBox: D05397
